ABF3 regulon
Arabidopsis thaliana, ATRM (Arabidopsis Transcriptional Regulatory Map)

Regulator gene: AT4G34000, abscisic acid responsive elements-binding factor 3

Activated targets (3):
- PP2CA (AT3G11410), protein phosphatase 2CA: PMID 15834008
- HSP70 (AT3G12580), heat shock protein 70: PMID 15834008
- LTI65 (AT5G52300), CAP160 protein: PMID 15834008
